Pathway figure: The results described in this study linking Ras signaling to p53 inactivation in cell cycle control
Paper: Loss of p53 induces cell proliferation via Ras-independent activation of the Raf/Mek/Erk signaling pathway. Matthias Drosten, et al. Proc Natl Acad Sci U S A. 2014 Oct 21;111(42):15155-15160. PMC4210339, F6

Caption: Schematic representation of the results described in this study linking Ras signaling to p53 inactivation in cell cycle control. (Left) In normal cells, Ras signaling activates the MAPK cascade, which leads to the inactivation of the p53/p21Cip1/Rb tumor suppressor axis by preventing acetylation of K161/162 residues. Inactivation of these tumor suppressors licenses cells to proliferate. (Center) In Rasless cells, inactivation of the Raf/Mek/Erk pathway leads to activation of p53 via acetylation of K161/162 residues. Transcriptionally active p53 induces expression of p21Cip1, which, in turn, activates Rb, preventing cells from entering the cell cycle. (Right) Cells lacking Ras proteins and an inactive p53/p21Cip1/Rb axis (due to the absence of p53) undergo retroactivation of the Raf/Mek/Erk cascade, leading to sustained cell proliferation.
